Caption: Mitotic spindle orientation. This figure shows the main Wnt to CED‐10/Rac pathway acting on the cytoskeleton to orient properly the mitotic spindle when the embryo cells are dividing. Other signaling cascades such as CED‐1/SREC‐CED‐6/GULP pathway and CED‐2/CrkII‐CED‐5/Dock180‐CED‐12/ELMO pathway that provide a minor contribution are represented with a blurred background. Small GTPase CED‐10 is shown in cyan, activators in green.
Paper: Control of developmental networks by Rac/Rho small GTPases: How cytoskeletal changes during embryogenesis are orchestrated. Beatriz Sáenz‐Narciso, et al. Bioessays. 2016 Dec;38(12):1246-1254. PMC5132145, F1
Pathway figure: Mitotic spindle orientation
